Organism: Enterobacter sp. (strain 638)

Member: N-acetylmuramic acid 6-phosphate etherase, gene murQ (Ent638_3047), UniProt A4WDD1, EC 4.2.1.126
  N-acetyl-D-muramate 6-phosphate + H2O = N-acetyl-D-glucosamine 6-phosphate + (R)-lactate [RHEA:26410]
  Function: Specifically catalyzes the cleavage of the D-lactyl ether substituent of MurNAc 6-phosphate, producing GlcNAc 6-phosphate and D-lactate. Together with AnmK, is also required for the utilization of anhydro-N-acetylmuramic acid (anhMurNAc) either imported from the medium or derived from its own cell wall murein, and thus plays a role in cell wall recycling.
  Evidence for the pathway: by sequence model

Pathway: N-acetylmuramate degradation (amino-sugar metabolism) in Enterobacter sp. (strain 638).
